Relations of Homo sapiens 4-methylumbelliferyl acetate in HumanCyc, through Pathway Commons
The pairs below are inferred automatically from reactions and complexes. Any citations are for those, not for the pair itself.

4-methylumbelliferyl acetate is used to produce 4-methylumbelliferone; acetate.